Receptor: Slc2a2
Organism: Mus musculus
Protein name: Solute carrier family 2, facilitated glucose transporter member 2

Ligands in cell-cell communication lists:
- Pdx1 (Pancreas/duodenum homeobox protein 1): listed by Cain 2020, LIANA mouse consensus, OmniPath ligrecextra; PMID 32196115, 8923459
- D-Fructose: listed by MEBOCOST; metabolite transporter
- D-Galactose: listed by MEBOCOST; metabolite transporter
- D-Glucose: listed by MEBOCOST; metabolite transporter
- D-Mannose: listed by MEBOCOST; metabolite transporter
- Glucosamine: listed by MEBOCOST; metabolite transporter